CAMKK2 (calcium/calmodulin dependent protein kinase kinase 2)
Homo sapiens, PhosphoSitePlus regulatory sites

Protein type: Autophagy; EC 2.7.11.17; KINASE; Kinase, protein; Protein kinase, Other; Protein kinase, Ser/Thr (non-receptor)
UniProt: Q96RR4

Modified sites with a known effect (4):
- T85 phosphorylation: GQEVPLDtSGSQARP | function: phosphorylation; enzymatic activity, induced | process: signaling pathway regulation | note: autonomous activity in the presence of EGTA was lost in a CaMKK2 T85A mutant, molecular memory; induces phosphorylation of substrate AMPK, thus inducing CAMKK2 signaling | PMID 26395653; 32216002
- S100 phosphorylation: HLSGRKLsLQERSQG | function: molecular association, regulation; enzymatic activity, inhibited; phosphorylation | protein binding: 14-3-3 beta (induced) | note: inhibits dephosphorylation at S495 | PMID 32913128
- S495 phosphorylation: KTMIRKRsFGNPFEG | function: molecular association, regulation; enzymatic activity, inhibited | protein binding: Calmodulin (disrupted) | PMID 32913128
- S511 phosphorylation: RREERSLsAPGNLLT | function: molecular association, regulation; enzymatic activity, inhibited; phosphorylation | protein binding: 14-3-3 beta (induced) | note: increases autophosphorylation; inhibits dephosphorylation at S495 | PMID 15209507; 32913128
